leptomycin B
Sus scrofa, Comparative Toxicogenomics Database, MeSH C038753

Interactions in context:
- leptomycin B inhibits the reaction [Warfarin results in increased expression of BMP2 mRNA] (PMID 34520801)

Effects on cell and tissue processes:
- leptomycin B inhibits the reaction [Warfarin results in increased alkaline phosphatase activity], in Aortic Valve, Cells, Cultured (PMID 34520801)
